METTL1 (Homo sapiens): relations recorded in HumanCyc
These relations were computed from reaction records, so a cited paper may support only one of the underlying steps.

METTL1 catalyses a step that follows the step catalysed by MAT1A [PMID 9175157]; MAT2A [PMID 9175157]; MAT2B [PMID 9175157].
METTL1 catalyses a step that precedes the step catalysed by AHCY [PMID 18769049]; AHCYL1; AHCYL2.
METTL1 controls consumption of S-adenosyl-L-methionine zwitterion [PMID 12403464, 15861136].
METTL1 controls production of S-adenosyl-L-homocysteine zwitterion [PMID 12403464, 15861136].